Reaction: 1,2-Diacyl-sn-glycerol (1-hexadecanoyl,2-(11Z)-octadecenoyl, 16:0/18:1(11Z)) (MNXM145578) + (11Z)-octadecenoyl-coa (MNXM728523) = CoA (MNXM727276) + Triacylglycerol (16:0/18:1(11Z)/18:1(11Z)) (MNXM728749)
Not balanced or not checked.

The same reaction in each source database:
- BiGG: Coenzyme A + Triacylglycerol (16:0/18:1(11Z)/18:1(11Z)) = 1,2-Diacyl-sn-glycerol (1-hexadecanoyl,2-(11Z)-octadecenoyl, 16:0/18:1(11Z)) + (11Z)-octadecenoyl-coa

Names: Acyl-CoA: diacylglycerol acyltransferase (18:1(11Z))

Source identifiers: BiGG ACOADAGAT16018111Z18111Z
MetaNetX MNXR137999
